Ketoglutaric Acids
Mus musculus, Comparative Toxicogenomics Database, MeSH D007656

Ketoglutaric Acids results in increased expression of mRNA:
- Alpl, Bglap, Col1a1, Ibsp, Runx2, Sp7, Spp1 (PMID 31051157)

Ketoglutaric Acids results in increased expression of protein:
- Bglap, Col1a1, Ibsp, Spp1 (PMID 31051157)

Ketoglutaric Acids results in increased phosphorylation of protein:
- Mtor, Rps6, Rps6kb1 (PMID 31051157)

Ketoglutaric Acids results in increased activity of protein:
- Oxgr1 (PMID 31051157)

Interactions in context:
- Ketoglutaric Acids inhibits the reaction [sodium arsenite results in decreased expression of ACAD9 mRNA] (PMID 38359550)
- Ketoglutaric Acids inhibits the reaction [sodium arsenite results in decreased expression of ACADM mRNA] (PMID 38359550)
- Ketoglutaric Acids inhibits the reaction [sodium arsenite results in decreased expression of ACADM protein] (PMID 38359550)
- Ketoglutaric Acids inhibits the reaction [sodium arsenite results in decreased expression of ACADS mRNA] (PMID 38359550)
- Ketoglutaric Acids inhibits the reaction [sodium arsenite results in decreased expression of ACADS protein] (PMID 38359550)
- Ketoglutaric Acids inhibits the reaction [sodium arsenite results in decreased expression of ACSL1 mRNA] (PMID 38359550)
- Ketoglutaric Acids inhibits the reaction [sodium arsenite results in decreased expression of ACSL4 mRNA] (PMID 38359550)
- Ketoglutaric Acids inhibits the reaction [sodium arsenite results in decreased methylation of ACSL4 gene] (PMID 38359550)
- Ketoglutaric Acids inhibits the reaction [sodium arsenite results in decreased expression of ACSL5 mRNA] (PMID 38359550)
- Ketoglutaric Acids inhibits the reaction [sodium arsenite results in decreased expression of CPT1A mRNA] (PMID 38359550)
- Ketoglutaric Acids inhibits the reaction [sodium arsenite results in decreased expression of CPT1A protein] (PMID 38359550)
- Ketoglutaric Acids inhibits the reaction [sodium arsenite results in decreased methylation of CPT1A gene] (PMID 38359550)
- Ketoglutaric Acids inhibits the reaction [sodium arsenite results in decreased expression of CPT1C mRNA] (PMID 38359550)
- Ketoglutaric Acids inhibits the reaction [sodium arsenite results in decreased expression of CPT2 mRNA] (PMID 38359550)
- Ketoglutaric Acids inhibits the reaction [sodium arsenite results in decreased methylation of CPT2 gene] (PMID 38359550)
- Ketoglutaric Acids inhibits the reaction [sodium arsenite results in decreased expression of CRAT mRNA] (PMID 38359550)
- Ketoglutaric Acids inhibits the reaction [sodium arsenite results in decreased expression of ECHS1 mRNA] (PMID 38359550)
- Ketoglutaric Acids inhibits the reaction [sodium arsenite results in decreased methylation of ECHS1 gene] (PMID 38359550)
- dipicolinic acid inhibits the reaction [[GLUD1 protein co-treated with Ketoglutaric Acids co-treated with NADP co-treated with Aminooxyacetic Acid] affects the reaction [Carbon Tetrachloride affects the abundance of Ammonia]] (PMID 26639393)
- [GLUD1 protein co-treated with Ketoglutaric Acids co-treated with NADP co-treated with Aminooxyacetic Acid] affects the reaction [Carbon Tetrachloride affects the abundance of Ammonia] (PMID 26639393)
- Ketoglutaric Acids inhibits the reaction [sodium arsenite results in decreased expression of HADH mRNA] (PMID 38359550)
- pyrazolanthrone inhibits the reaction [Ketoglutaric Acids results in increased expression of IBSP protein] (PMID 31051157)
- Sirolimus inhibits the reaction [Ketoglutaric Acids results in increased expression of IBSP protein] (PMID 31051157)
- LEPR affects the abundance of Ketoglutaric Acids (PMID 20567778)
- Sirolimus inhibits the reaction [Ketoglutaric Acids results in increased phosphorylation of MTOR protein] (PMID 31051157)
- [[NR1H4 protein co-treated with Dietary Fats] results in increased susceptibility to caffeic acid phenethyl ester] which results in increased abundance of Ketoglutaric Acids (PMID 28223344)
- Sirolimus inhibits the reaction [Ketoglutaric Acids results in increased phosphorylation of RPS6 protein] (PMID 31051157)
- pyrazolanthrone inhibits the reaction [Ketoglutaric Acids results in increased phosphorylation of RPS6KB1 protein] (PMID 31051157)
- Sirolimus inhibits the reaction [Ketoglutaric Acids results in increased phosphorylation of RPS6KB1 protein] (PMID 31051157)
- SLC22A7 protein results in increased uptake of Ketoglutaric Acids (PMID 12065749)
- Ketoglutaric Acids inhibits the reaction [sodium arsenite results in decreased expression of SLC25A20 mRNA] (PMID 38359550)
- SLCO1A4 protein affects the abundance of Ketoglutaric Acids (PMID 21561886)
- pyrazolanthrone inhibits the reaction [Ketoglutaric Acids results in increased expression of SPP1 protein] (PMID 31051157)
- Sirolimus inhibits the reaction [Ketoglutaric Acids results in increased expression of SPP1 protein] (PMID 31051157)

Effects on cell and tissue processes:
- celastrol inhibits the reaction [[Dietary Fats affects dicarboxylic acid metabolic process] which results in decreased abundance of Ketoglutaric Acids], in Quadriceps Muscle (PMID 35679966)
- [Dietary Fats affects dicarboxylic acid metabolic process] which results in decreased abundance of Ketoglutaric Acids, in Quadriceps Muscle (PMID 35679966)
- Aminooxyacetic Acid affects the reaction [Ketoglutaric Acids promotes the reaction [Carbon Tetrachloride results in increased glutamate biosynthetic process]], in Plasma (PMID 26639393)
- Ketoglutaric Acids promotes the reaction [Carbon Tetrachloride results in increased glutamate biosynthetic process], in Plasma (PMID 26639393)
- Ketoglutaric Acids results in increased negative regulation of cell population proliferation, in Osteoblasts, Cell Line (PMID 31051157)
- Ketoglutaric Acids results in increased negative regulation of ERK1 and ERK2 cascade, in Osteoblasts, Cell Line (PMID 31051157)
- [Doxorubicin affects oxoacid metabolic process] which affects the abundance of Ketoglutaric Acids, in Serum (PMID 36587877)
- [fuzi drug herbal co-treated with Huang Qi] affects the reaction [[Doxorubicin affects oxoacid metabolic process] which affects the abundance of Ketoglutaric Acids], in Serum (PMID 36587877)
- Huang Qi affects the reaction [[Doxorubicin affects oxoacid metabolic process] which affects the abundance of Ketoglutaric Acids], in Serum (PMID 36587877)
- Ketoglutaric Acids results in increased positive regulation of alkaline phosphatase activity, in Osteoblasts, Cell Line (PMID 31051157)
- pyrazolanthrone inhibits the reaction [Ketoglutaric Acids results in increased positive regulation of alkaline phosphatase activity], in Osteoblasts, Cell Line (PMID 31051157)
- SCH772984 inhibits the reaction [Ketoglutaric Acids results in increased positive regulation of alkaline phosphatase activity], in Osteoblasts, Cell Line (PMID 31051157)
- Sirolimus inhibits the reaction [Ketoglutaric Acids results in increased positive regulation of alkaline phosphatase activity], in Osteoblasts, Cell Line (PMID 31051157)
- Ketoglutaric Acids results in increased positive regulation of biomineral tissue development, in Osteoblasts, Cell Line (PMID 31051157)
- Ketoglutaric Acids results in increased positive regulation of JNK cascade, in Osteoblasts, Cell Line (PMID 31051157)
- pyrazolanthrone inhibits the reaction [Ketoglutaric Acids results in increased positive regulation of JNK cascade], in Osteoblasts, Cell Line (PMID 31051157)
- Ketoglutaric Acids inhibits the reaction [sodium arsenite results in increased positive regulation of lipid storage], in Liver (PMID 38359550)
- Ketoglutaric Acids results in increased positive regulation of osteoblast differentiation, in Osteoblasts, Cell Line (PMID 31051157)
- pyrazolanthrone inhibits the reaction [Ketoglutaric Acids results in increased positive regulation of osteoblast differentiation], in Osteoblasts, Cell Line (PMID 31051157)
- Sirolimus inhibits the reaction [Ketoglutaric Acids results in increased positive regulation of osteoblast differentiation], in Osteoblasts, Cell Line (PMID 31051157)
- Ketoglutaric Acids inhibits the reaction [sodium arsenite results in increased positive regulation of triglyceride biosynthetic process], in Liver (PMID 38359550)
- Ketoglutaric Acids inhibits the reaction [sodium arsenite affects regulation of fatty acid beta-oxidation], in Embryo, Mammalian, Liver (PMID 38359550)
- [aristolochic acid I affects regulation of primary metabolic process] which affects the abundance of Ketoglutaric Acids, in Testis (PMID 31009690)
- [diosbulbin B results in increased response to chemical] which results in decreased abundance of Ketoglutaric Acids, in Liver (PMID 32148032)
- [1,3-butadiene affects tricarboxylic acid cycle] which results in increased abundance of Ketoglutaric Acids, in Lung (PMID 34648870)
